MNXR151094: ribonuclease U2

Reaction: an [RNA]-3'-guanosine-3'-phosphate + a 3'-half-tRNA molecule with a 5'-OH end = an [RNA] containing guanosine + H2O
Not balanced or not checked.
EC numbers: 4.6.1.20 (ribonuclease U2); 4.6.1.24 (ribonuclease T1)

The same reaction in each source database:
- MetaCyc 3.1.27.3-RXN: an [RNA] containing guanosine + H2O => an [RNA]-3'-guanosine-3'-phosphate + a 5'-hydroxy-ribonucleotide-3'-[RNA] + H+
